Bacillus subtilis 168: enzymatic reactions outside pathways, no EC number

Source: BsubCyc

Reactions:
- a supercoiled duplex DNA + ATP <=> a single stranded DNA + ADP + phosphate (EC 5.6.2; RXN0-4261)
   enzyme: ATP-dependent DNA helicase, encoded by recQ (BSU23020), pcrA (BSU06610)
   enzyme: putative ATP-dependent DNA helicase, encoded by yjcD (BSU11820)
- (S)-1-pyrroline-5-carboxylate + NAD+ + 2 H2O => H+ + L-glutamate + NADH (EC 1.5.1; PYRROLINECARBDEHYDROG-RXN)
   enzyme: delta-1-pyrroline-5 carboxylate dehydrogenase, encoded by rocA (BSU37780)
   enzyme: putative 1-pyrroline-5-carboxylate dehydrogenase, encoded by putC (BSU03210)
- squalene + NAD(P)+ + diphosphate <=> presqualene diphosphate + NAD(P)H + H+ (EC 2.5.1.21; RXN66-281)
   enzyme: squalene synthase, encoded by yisP (BSU10810)
- D-threo-isocitrate + NADP+ <=> oxalosuccinate + NADPH + H+ (EC 1.1.1; RXN-9951)
   enzyme: isocitrate dehydrogenase, encoded by icd (BSU29130)
- fructosevaline + ATP <=> fructosevaline-6-phosphate + ADP (RXN8J2-82)
   enzyme: fructosevaline kinase, encoded by frlD (BSU32570); evidence: experimental, PMID 15556630. Note: The catalytic effficiency of the enzyme is at least 30-fold lower with fructose-ε-lysine as a substrate [PMID 15556630].
- S-ureidoglycine + glyoxylate <=> oxalurate + glycine (EC 2.6.1.112; RXN-11141)
   enzyme: S-ureidoglycine-glyoxylate aminotransferase, encoded by pucG (BSU32520); cofactors: pyridoxal 5'-phosphate; evidence: experimental, PMID 20852637
- a [protein]-L-arginine + ATP <=> a [protein]-Nω-phospho-L-arginine + ADP + H+ (EC 2.7.14.1; RXN8J2-140)
   enzyme: protein-arginine kinase, encoded by mcsB (BSU00850)
- O-acetyl-L-serine + L-homocysteine <=> L-cystathionine + acetate (RXN8J2-90)
   enzyme: cystathionine β-synthase, encoded by mccA (BSU27260); evidence: experimental, PMID 17056751
- a [protein]-Nω-phospho-L-arginine + H2O <=> a [protein]-L-arginine + phosphate (EC 3.9.1.2; RXN8J2-139)
   enzyme: protein-arginine phosphatase, encoded by ywlE (BSU36930)
- oxalosuccinate + H+ <=> 2-oxoglutarate + CO2 (EC 4.1.1; RXN-8642)
   enzyme: isocitrate dehydrogenase, encoded by icd (BSU29130)
- O-acetyl-L-homoserine + L-cysteine <=> H+ + L-cystathionine + acetate (RXN-721)
   enzyme: cystathionine γ-synthase, encoded by metI (BSU11870); cofactors: pyridoxal 5'-phosphate; evidence: experimental, PMID 11832514
- (S)-1-pyrroline-5-carboxylate + NAD(P)+ + 2 H2O <=> L-glutamate + NAD(P)H + H+ (EC 1.5.1.12; RXN-11632)
   enzyme: delta-1-pyrroline-5 carboxylate dehydrogenase, encoded by rocA (BSU37780)
   enzyme: putative 1-pyrroline-5-carboxylate dehydrogenase, encoded by putC (BSU03210)
- sodium dodecyl sulfate + NADPH + H+ + oxygen <=> oxidized SDS + NADP+ + H2O (RXN8J2-109)
   enzyme: SDS oxidation, encoded by yetO (BSU07250); evidence: experimental, PMID 21048857
- fructosevaline-6-phosphate + H2O <=> β-D-glucose 6-phosphate + L-valine (RXN8J2-83)
   enzyme: fructosevaline-6-phosphate deglycase, encoded by frlB (BSU32610); evidence: experimental, PMID 15556630
- threonylcarbamoyladenosine-tRNAs <=> metthio-threonylcarbamoylated-tRNAs (RXN8J2-8)
   enzyme: tRNA methylthiotransferase, encoded by yqeV (BSU25430)
- a non-methylated ribosomal protein L11 + S-adenosyl-L-methionine <=> a methylated ribosomal protein L11 + S-adenosyl-L-homocysteine (RXN0-5419)
   enzyme: ribosomal protein L11 methyltransferase, encoded by prmA (BSU25450)
- a [lipoyl-carrier protein] + octanoate + ATP <=> a [lipoyl-carrier protein] N6-octanoyl-L-lysine + AMP + diphosphate + H+ (EC 6.3.1.20; RXN0-5098)
   enzyme: lipoate-protein ligase, encoded by lplJ (BSU10250); evidence: experimental, PMID 21338420
